Pathway figure: Signalling pathways and targets of botanical medicine flavonoids against CIRI-induced PANoptosis and ferroptosis
Paper: Novel insight into the therapeutical potential of flavonoids from traditional Chinese medicine against cerebral ischemia/reperfusion injury. Jing Zhou, et al. Front Pharmacol. 2024;15(NA). PMC10937431, F4
Automatic matches of the figure's words to Homo sapiens gene names (unchecked): TNF, MLKL, TRADD, RIPK1, TRAF5, TRAF2, TAB2, TAB3, SPATA2, FADD, CASP8, ACSL4, BID, KEAP1, NLRC4, ZBP1, GSDMD, LPCAT3, RIPK3, GSS, GSDME, GPX4

Caption: The signalling pathways and targets of botanical medicine flavonoids against CIRI-induced PANoptosis and ferroptosis. The inhibitory effect of botanical medicine flavonoids on PANoptosis and ferroptosis can potentially alleviate CIRI. Botanical medicine flavonoids play a neuroprotective role through increasing necroptosis-associated proteins (RIPK1, RIPK3, and MLKL/p-MLKL), thus alleviating CIRI. Chinese herbal medicine flavonoids repair CIRI-induced pyroptosis by down-regulating the expressions of NLRP3, ASC, cleaved caspase-1, IL-1β, IL-18, and GSDMD N-terminus. Botanical medicine flavonoids alleviate CIRI-induced apoptosis by downregulating Bax/Bcl-2, Bax, FADD, caspase-3, and Bcl-2. Moreover, Chinese herbal medicine flavonoids alleviate CIRI-induced ferroptosis by upregulating the SLC7A11 and GPX4
